# Gpr62
Organism: Mus musculus
Protein name: G protein-coupled receptor 62

Ligands in cell-cell communication lists:
C1qa (Complement C1q subcomponent subunit A): listed by ConnectomeDB2025; inferred from the human pair; PMID 32894219
C1qb (Complement C1q subcomponent subunit B): listed by ConnectomeDB2025; inferred from the human pair; PMID 32894219
C1qc (Complement C1q subcomponent subunit C): listed by ConnectomeDB2025; inferred from the human pair; PMID 32894219